# CSE1L
Type: protein
Organism: Homo sapiens
Identifier: P55060
Protein name: Exportin-2

Curated causal relations that act on it:
- BIRC2 (Baculoviral IAP repeat-containing protein 2) destabilizes CSE1L by polyubiquitination.
  Evidence (PMID 26668314; Homo sapiens, HEK-293 cell): We find that TRAIL induces up-regulation of CAS in a posttranscriptional, caspase-8-dependent manner through degradation of cIAP1, an E3 ligase that targets CAS for ubiquitin-dependent proteasomal degradation.